Pectin degradation in Escherichia coli (strain SE11)

Class: Glycan metabolism

Sub-pathway: 2-dehydro-3-deoxy-D-gluconate from pectin
Step 4 of 5: 4-deoxy-L-threo-5-hexosulose-uronate ketol-isomerase, gene kduI (ECSE_3100), UniProt B6I6W8, EC 5.3.1.17
  5-dehydro-4-deoxy-D-glucuronate = 3-deoxy-D-glycero-2,5-hexodiulosonate [RHEA:23896]
  Cofactors: Zn(2+)
  Function: Catalyzes the isomerization of 5-dehydro-4-deoxy-D-glucuronate to 3-deoxy-D-glycero-2,5-hexodiulosonate.
  Evidence for the pathway: by sequence model
